Zfp809 (zinc finger protein 809)
Mus musculus, PhosphoSitePlus regulatory sites

Protein type: Transcription factor
UniProt: G3X9G7

Modified sites with a known effect (1):
- K391 ubiquitylation: YGIMDFVkAWSRCII | function: protein degradation | PMID 28115710
